Hemoglobin HbH complex
Organism: Homo sapiens
Complex Portal accession: CPX-2936
Also called: Haemoglobin HbH complex; HBB4 complex; HbH complex; HBB homotetramer
Assembly: Homotetramer

Hemoglobin H (HbH) is formed when mutations in the gene expressing hemoglobin alpha chain results in a lack of available alpha hemoglobin. The excess beta chains form homotetrameric hemoglobin H that severely reduces oxygen binding and transport.

Properties: MW = 64 kD

Gene Ontology: oxygen carrier activity (GO:0005344); oxygen binding (GO:0019825); carbon dioxide binding (GO:1902670); hemoglobin complex (GO:0005833); carbon dioxide transport (GO:0015670); oxygen transport (GO:0015671)

Components:
- heme (CHEBI:30413), 4 copies
- HBB (Hemoglobin subunit beta, UniProt P68871), 4 copies

Disease: Heinz body anemia [MONDO:0007705]: a form of nonspherocytic hemolytic anemia of Dacie type I.; Hereditary persistence of fetal hemoglobin - beta-thalassemia (HPFH) [MONDO:0018749]: Characterized by high hemoglobin (Hb) F levels and an increased number of fetal-Hb-containing-cells.; Sickle cell anemia [MONDO:0011382]: a chronic hemolytic diseases that may induce three types of acute accidents: severe anemia, severe bacterial infections, and ischemic vasoocclusive accidents (VOA) caused by sickle-shaped red blood cells obstructing small blood vessels and capillaries. The presence of fetal hemoglobin means that the disease doesn't manifest until after 3 months. In addition to anemia and bacterial infections, VOAs cause hyperalgic focal ischemia (and sometimes infarction) when they occur in the muscles or skeleton. Over the course of time, VOAs may compromise the integrity of tissues or organs. Transmission is autosomal recessive. Sickle cell anemia is determined by combinations of two abnormal alleles of the beta globin gene among which at least one carries the beta 6 glu-val mutation (Hb S). Sickle cell anemia reduces the susceptibility to malaria infection.; Beta-thalassemia [MONDO:0019402]: Beta-thalassemia (BT) is characterized by deficiency (Beta+) or absence (Beta0) of synthesis of the beta globin chains of hemoglobin (Hb). Three main types of BT have been described (minor, intermedia [MONDO:0016487] and major [MONDO:0016486]). 1) Thalassemia minor (BT-minor, BT trait) is the heterozygous form and is usually asymptomatic. 2) Thalassemia major (Cooley anemia; BT-major) is the homozygous form and associates splenomegaly and microcytic and hypochromic anemia resulting from dyserythropoiesis and hemolysis. Onset generally occurs from 6-24 months of age. Patients require regular transfusions. 3) Thalassemia intermedia (BTI) in which the anemia is less severe and diagnosed later in life compared to BT-major. Patients with BTI may or may not require occasional transfusions. Rare autosomal dominant forms have also been described (dominant beta-thalassemia [Orphanet:231226]) resulting in moderate to severe anemia. Transmission is autosomal recessive and around 200 mutations (B0 or B+) have been identified.
PDB structures: 1cbm, 1ch4, 1cbl
Evidence: physical interaction evidence used in manual assertion (ECO:0000353)
References: PMID 8114097, PMID 19740759, PMID 10080899